RHEA:28538: lipopolysaccharide heptosyltransferase II

Enzyme classification: EC 2.4.99.24, lipopolysaccharide heptosyltransferase II
Equation: L-alpha-D-Hep-(1->5)-[alpha-Kdo-(2->4)]-alpha-Kdo-(2->6)-lipid A (E. coli) + ADP-L-glycero-beta-D-manno-heptose = L-alpha-D-Hep-(1->3)-L-alpha-D-Hep-(1->5)-[alpha-Kdo-(2->4)]-alpha-Kdo-(2->6)-lipid A (E. coli) + ADP + H(+)
Left side:
- L-alpha-D-Hep-(1->5)-[alpha-Kdo-(2->4)]-alpha-Kdo-(2->6)-lipid A (E. coli) [heptosyl-(KDO)2-lipid A(6−)]: CHEBI:61502; formula C117H208N2O45P2, charge -6; SMILES CCCCCCCCCCCCCC(=O)O[C@H](CCCCCCCCCCC)CC(=O)O[C@@H]1[C@@H](NC(=O)C[C@@H](CCCCCCCCCCC)OC(=O)CCCCCCCCCCC)[C@H](OC[C@H]2O[C@H](OP(=O)([O-])[O-])[C@H](NC(=O)C[C@H](O)CCCCCCCCCCC)[C@@H](OC(=O)C[C@H](O)CCCCCCCCCCC)[C@@H]2O)O[C@H](CO[C@]2(C(=O)[O-])C[C@@H](O[C@]3(C(=O)[O-])C[C@@H](O)[C@@H](O)[C@@H]([C@H](O)CO)O3)[C@@H](O[C@H]3O[C@H]([C@@H](O)CO)[C@@H](O)[C@H](O)[C@@H]3O)[C@@H]([C@H](O)CO)O2)[C@H]1OP(=O)([O-])[O-]
- ADP-L-glycero-beta-D-manno-heptose [ADP-L-glycero-β-D-manno-heptose(2−)]: CHEBI:61506; formula C17H25N5O16P2, charge -2; SMILES Nc1ncnc2c1ncn2[C@@H]1O[C@H](COP(=O)([O-])OP(=O)([O-])O[C@@H]2O[C@H]([C@@H](O)CO)[C@@H](O)[C@H](O)[C@@H]2O)[C@@H](O)[C@H]1O
Right side:
- L-alpha-D-Hep-(1->3)-L-alpha-D-Hep-(1->5)-[alpha-Kdo-(2->4)]-alpha-Kdo-(2->6)-lipid A (E. coli) [(heptosyl)2-(KDO)2-lipid A(6−)]: CHEBI:61507; formula C124H220N2O51P2, charge -6; SMILES CCCCCCCCCCCCCC(=O)O[C@H](CCCCCCCCCCC)CC(=O)O[C@@H]1[C@@H](NC(=O)C[C@@H](CCCCCCCCCCC)OC(=O)CCCCCCCCCCC)[C@H](OC[C@H]2O[C@H](OP(=O)([O-])[O-])[C@H](NC(=O)C[C@H](O)CCCCCCCCCCC)[C@@H](OC(=O)C[C@H](O)CCCCCCCCCCC)[C@@H]2O)O[C@H](CO[C@]2(C(=O)[O-])C[C@@H](O[C@]3(C(=O)[O-])C[C@@H](O)[C@@H](O)[C@@H]([C@H](O)CO)O3)[C@@H](O[C@H]3O[C@H]([C@@H](O)CO)[C@@H](O)[C@H](O[C@H]4O[C@H]([C@@H](O)CO)[C@@H](O)[C@H](O)[C@@H]4O)[C@@H]3O)[C@@H]([C@H](O)CO)O2)[C@H]1OP(=O)([O-])[O-]
- ADP [ADP(3−)]: CHEBI:456216; formula C10H12N5O10P2, charge -3; SMILES Nc1ncnc2c1ncn2[C@@H]1O[C@H](COP(=O)([O-])OP(=O)([O-])[O-])[C@@H](O)[C@H]1O
- H(+) [hydron]: CHEBI:15378; formula H, charge 1; SMILES [H+]
Reaction SMILES (left to right): [H][C@]1([C@H](O)CO)O[C@@](O[C@@H]2C[C@](OC[C@H]3O[C@@H](OC[C@H]4O[C@H](OP(=O)([O-])[O-])[C@H](NC(=O)C[C@H](O)CCCCCCCCCCC)[C@@H](OC(=O)C[C@H](O)CCCCCCCCCCC)[C@@H]4O)[C@H](NC(=O)C[C@@H](CCCCCCCCCCC)OC(=O)CCCCCCCCCCC)[C@@H](OC(=O)C[C@@H](CCCCCCCCCCC)OC(=O)CCCCCCCCCCCCC)[C@@H]3OP(=O)([O-])[O-])(C(=O)[O-])O[C@]([H])([C@H](O)CO)[C@@H]2O[C@H]2O[C@H]([C@@H](O)CO)[C@@H](O)[C@H](O)[C@@H]2O)(C(=O)[O-])C[C@@H](O)[C@H]1O.[H][C@]1([C@@H](O)CO)O[C@@H](OP(=O)([O-])OP(=O)([O-])OC[C@H]2O[C@@H](N3C=NC4=C(N)N=CN=C43)[C@H](O)[C@@H]2O)[C@@H](O)[C@@H](O)[C@@H]1O>>[H][C@]1([C@H](O)CO)O[C@@](O[C@@H]2C[C@](OC[C@H]3O[C@@H](OC[C@H]4O[C@H](OP(=O)([O-])[O-])[C@H](NC(=O)C[C@H](O)CCCCCCCCCCC)[C@@H](OC(=O)C[C@H](O)CCCCCCCCCCC)[C@@H]4O)[C@H](NC(=O)C[C@@H](CCCCCCCCCCC)OC(=O)CCCCCCCCCCC)[C@@H](OC(=O)C[C@@H](CCCCCCCCCCC)OC(=O)CCCCCCCCCCCCC)[C@@H]3OP(=O)([O-])[O-])(C(=O)[O-])O[C@]([H])([C@H](O)CO)[C@@H]2O[C@H]2O[C@H]([C@@H](O)CO)[C@@H](O)[C@H](O[C@H]3O[C@H]([C@@H](O)CO)[C@@H](O)[C@H](O)[C@@H]3O)[C@@H]2O)(C(=O)[O-])C[C@@H](O)[C@H]1O.NC1=NC=NC2=C1N=CN2[C@@H]1O[C@H](COP(=O)([O-])OP(=O)([O-])[O-])[C@@H](O)[C@H]1O.[H+]
Status: approved, chemically balanced.
Gene Ontology function: GO:0008713 ADP-heptose-lipopolysaccharide heptosyltransferase activity
Cross-references: EcoCyc RXN0-5061; MetaCyc RXN0-5061
Specific form of: an L-alpha-D-Hep-(1->5)-[alpha-Kdo-(2->4)]-alpha-Kdo-(2->6)-lipid A + ADP-L-glycero-beta-D-manno-heptose = an L-alpha-D-Hep-(1->3)-L-alpha-D-Hep-(1->5)-[alpha-Kdo-(2->4)]-alpha-Kdo-(2->6)-lipid A + ADP + H(+) (RHEA:74071)

Enzymes curated in Swiss-Prot (1 proteins, 1 organisms):
- Escherichia coli (strain K12): waaF, Lipopolysaccharide heptosyltransferase 2 (P37692; experimental; PMID:11054112, PMID:11717579)

Literature: PMID:11054112, PMID:11914340, PMID:11717579
